Ortholog: ETS-domain lacking
KEGG ortholog K20232
Symbol: EDL

[Pathways]
MAPK signaling pathway - fly (map04013)

[Genes in model organisms]
Drosophila melanogaster (fruit fly): edl

[References]
Baker DA et al. Mae mediates MAP kinase phosphorylation of Ets transcription factors in Drosophila. Nature 411:330-4 (2001) PMID:11357138
Song H et al. Antagonistic regulation of Yan nuclear export by Mae and Crm1 may increase the stringency of the Ras response. Genes Dev 19:1767-72 (2005) PMID:16027171
